2-3-4-Saturated-L-Phosphatidates (cpd21848) in ModelSEED biochemistry

formula C11H17O8PR2, charge -2; SMILES *CCCC(=O)OC[C@H](COP(=O)([O-])[O-])OC(=O)CCC*

Synonyms: a 2,3,4-saturated 1,2-diacyl-sn-glycerol 3-phosphate; a 2,3,4-saturated L-phosphatidate

MetaCyc 2-3-4-Saturated-L-Phosphatidates

Formed in:
- Saturated-2-Lysophosphatidates + Saturated-Fatty-Acyl-ACPs <=> ACP + 2-3-4-Saturated-L-Phosphatidates (rxn26357, EC 2.3.1.51)
Consumed in:
- CTP + H+ + 2-3-4-Saturated-L-Phosphatidates <=> PPi + CDP-2-3-4-Saturated-Diacylglycerols (rxn26359, EC 2.7.7.41)